Organism: Homo sapiens
Source: PhosphoSitePlus regulatory sites

Modified sites with a known effect (1):
- Y257 phosphorylation: KRLIPIKyKAMKKEF | domain TIR | function: activity, induced; molecular association, regulation; phosphorylation | process: carcinogenesis, induced; cell growth, induced; transcription, induced; signaling pathway regulation | protein binding: JAK2 (induced) | note: induces JAK2-STAT3 signaling; induces IRAK1 phosphorylation, induces NFKB activity and pathway | PMID 36172386; 37591861

Protein: MYD88 (MYD88 innate immune signal transduction adaptor)
Protein type: Adaptor/scaffold
UniProt: Q99836
